Pathway figure: Non-coding RNAs and regulation of the PI3K signaling pathway in lung cancer: Recent insights and potential clinical applications
Paper: Non-coding RNAs and regulation of the PI3K signaling pathway in lung cancer: Recent insights and potential clinical applications. Mehrdad Hashemi, et al. Noncoding RNA Res. 2025 Apr;11(NA). PMC11665378, F6
Text mining of the figure suggests these Homo sapiens genes: MIR31HG, EGFR, FOXD3-AS1, UCA1, VESTAR, LINC01305, TM4SF1-AS1, TNXB, CDH2, CDH1, IRS1, PTEN, LINC00511

Caption: Schematic view of the relationship between ncRNAs and the EMT process in LC drug resistance via the PI3K signaling pathway
